Brinp1, Trp53, Mdm2 mouse PMID:25732823
GO-CAM causal activity model. Organism: Mus musculus.

Activities:
1. activity of Brinp1 [mutant phenotype: PMID 25732823]
   is causally upstream of or within gene expression [mutant phenotype: PMID 25732823]

2. activity of Brinp1 [mutant phenotype: PMID 25732823]
   is causally upstream of or within protein stabilization [mutant phenotype: PMID 25732823]

3. activity of Brinp1 [mutant phenotype: PMID 25732823]
   is causally upstream of or within proteasomal protein catabolic process [mutant phenotype: PMID 25732823]

4. activity of Brinp1 [mutant phenotype: PMID 25732823]
   is causally upstream of or within cell population proliferation [mutant phenotype: PMID 25732823]

5. protein binding, enabled by Brinp1 [physical interaction: PMID 25732823]

6. protein binding, enabled by Trp53 [physical interaction: PMID 25732823]

7. protein binding, enabled by Mdm2 [physical interaction: PMID 25732823]

Gene products: Brinp1, Mdm2, Trp53